Measured equilibrium constants and enthalpies of enzyme-catalysed reactions
ATP(aq) + formate(aq) + tetrahydrofolate(aq) = ADP(aq) + phosphate(aq) + 10-formyltetrahydrofolate(aq)
  Himes R.H.; Rabinowitz J.C.; J. Biol. Chem.; 237 2903 (1962). Method: spectrophotometry. Buffer: triethanolamine (0.1 mol dm-3).
  - K' 41, T 310.15 K, pH 7.7, rating B

Thermodynamics of the reactions of formate-tetrahydrofolate ligase (EC 6.3.4.3), NIST TECRDB.